SynGO synapse annotation of Clu
Organism: Mus musculus
Type: Gene Ontology causal activity model
Rationale: The supplemental table S1 contains 1264 proteins identified in the PSD preparation (Synaptic junctional protein preparation).. Experimental description: Briefly adult mouse brains (2-16 months, 20 animals, 10 g wet weight) were homogenized ... p. 915
Gene products: Clu

Annotated activities:
1. activity of Clu [cell fractionation, mass spectrometry: PMID 16452087]
   occurs in: synapse (part of brain) [PMID 16452087]